Organism: Salmonella typhi

Member: Vi polysaccharide biosynthesis protein TviA, gene tviA (STY4662), UniProt Q04971
Member: Vi polysaccharide biosynthesis protein TviD, gene tviD (STY4659), UniProt Q04974
  Function: May be required for maturation of the Vi polysaccharide.
Member: Vi polysaccharide biosynthesis protein VipC/TviE, gene vipC (STY4656), UniProt Q04975
Member: UDP-N-acetyl-D-glucosamine 6-dehydrogenase, gene wcdA (STY4661), UniProt Q04972, EC 1.1.1.136
  UDP-N-acetyl-alpha-D-glucosamine + 2 NAD(+) + H2O => UDP-2-acetamido-2-deoxy-alpha-D-glucuronate + 2 NADH + 3 H(+) [RHEA:13325] PMID:16800641
  Evidence for the pathway: experimental (PMID:8331073, PMID:16800641, PMID:8248629)
Member: UDP-N-acetyl-alpha-D-glucosaminouronate 4-epimerase, gene wcdB (STY4660), UniProt Q04973, EC 5.1.3.45, 5.1.3.7
  UDP-2-acetamido-2-deoxy-alpha-D-glucuronate => UDP-2-acetamido-2-deoxy-alpha-D-galacturonate [RHEA:81511] PMID:16800641
  UDP-N-acetyl-alpha-D-glucosamine = UDP-N-acetyl-alpha-D-galactosamine [RHEA:20517] PMID:16800641
  Cofactors: NAD(+)
  Function: Epimerase required for the biosynthesis of the capsular polysaccharide, commonly referred as the Vi antigen, an important virulence factor (PubMed:8331073). Catalyzes the reversible epimerization of UDP-N-acetylglucosaminuronic acid (UDP-GlcNAcA) to UDP-N-acetylgalactosaminuronic acid (UDP-GalNAcA) (PubMed:16800641). Also catalyzes, with lower efficiency, the reversible epimerization of UDP-N-acetylglucosamine (UDP-GlcNAc) to UDP-N-acetylgalactosamine (UDP-GalNAc) (PubMed:16800641). Cannot use UDP-glucose (UDP-Glc) and UDP-galactose (UDP-Gal) as substrates (PubMed:16800641).
  Evidence for the pathway: experimental (PMID:8331073, PMID:16800641, PMID:8248629)

Pathway: capsule polysaccharide biosynthesis (capsule biogenesis) in Salmonella typhi.
